Pathway figure: Huperzine A and Its Neuroprotective Molecular Signaling in Alzheimer’s Disease
Paper: Huperzine A and Its Neuroprotective Molecular Signaling in Alzheimer’s Disease. María Jesús Friedli, et al. Molecules. 2021 Nov;26(21):6531. PMC8587556, F5
Candidate Mus musculus genes, from OCR of the figure and alias matching: Tim, Cat, H1

Caption: HupA rescues mitochondrial integrity after exposure to Aβ. Aβ crosses the mitochondrial double membrane and aggregates in the matrix. Mitochondrial perturbations include changes in morphology, compromised TCA cycle and reduced CytoC oxidase activity. Cell death is initiated by releasing proteins from intermembrane and intracristal spaces which activates caspases and AIF (caspase-independent apoptosis pathway). Outer membrane permeabilization leads to mitochondrial metabolic failure with subsequent mitochondrial swelling, ROS accumulation and neuronal death. HupA treatment prevents Aβ accumulation in the matrix as well as Aβ interaction with mitochondrial proteins. HupA prevents the release of CytoC and subsequent apoptosis. It also rescues overall membrane stability, thus protecting mitochondrial enzymatic activity, membrane potential, and ATP formation. HupA also enriches proteins involved in oxidative phosphorylation, improving mitochondrial respiration (ABAD: amyloid beta-binding alcohol dehydrogenase; CAT: catalase; GSH-PX: glutathione peroxidase; SOD: superoxide dismutase; ROS: reactive oxygen species; IMS: intermembrane space; CytoC: cytochrome C; Cas-3: caspase-3; AIF: apoptosis inducing factor).
